Possible Homo sapiens genes, matched automatically to the figure's text: BDNF, MTOR, GSK3B, IL1A

Caption: Schematic illustration of the cell type-specific effects of impaired PI3K-Akt signaling in AD brain. The impaired PI3K-Akt signaling might be due to decreased PI3K subunit levels observed in the brain of AD patients or due to T2D, which alters insulin levels and affects PI3K-Akt pathway in the brain, augmenting AD pathogenesis. These alterations could have distinct effects in different cell types in the brain, as shown in the figure. Activation of PI3K-Akt signaling pathway by several extracellular stimuli, such as growth factors (insulin, BDNF, etc.), affects proliferation, metabolism, and survival in various cell types. In neurons, GSK3β activity and tau phosphorylation and mTOR activity affecting autophagy are influenced. Microglial transit to DAM phenotype, phagocytosis, and cytokine production, and formation of microglia clusters around Aβ plaques are affected. Inflammatory cytokines secreted by microglia activate astrocytes, which transit to the reactive A1 phenotype unable to support neuronal outgrowth and synaptogenesis. Furthermore, genetic variation in AKT2 gene alters glucose uptake, probably in astrocytes, potentially affecting brain energy metabolism.
Paper: Altered Insulin Signaling in Alzheimer’s Disease Brain – Special Emphasis on PI3K-Akt Pathway. Sami Gabbouj, et al. Front Neurosci. 2019;13:629. PMC6591470, F2
Pathway figure: Schematic illustration of the cell type-specific effects of impaired PI3K-Akt signaling in AD brain
